Organism: Methylobacterium radiotolerans (strain ATCC 27329 / DSM 1819 / JCM 2831 / NBRC 15690 / NCIMB 10815 / 0-1)

Sub-pathway: D-glyceraldehyde 3-phosphate and acetaldehyde from 2-deoxy-alpha-D-ribose 1-phosphate
Step 1 of 2: Phosphopentomutase, gene deoB (Mrad2831_0816), UniProt B1LYJ9, EC 5.4.2.7
  2-deoxy-alpha-D-ribose 1-phosphate = 2-deoxy-D-ribose 5-phosphate [RHEA:27658]
  alpha-D-ribose 1-phosphate = D-ribose 5-phosphate [RHEA:18793]
  Cofactors: Mn(2+)
  Location: Cytoplasm
  Function: Isomerase that catalyzes the conversion of deoxy-ribose 1-phosphate (dRib-1-P) and ribose 1-phosphate (Rib-1-P) to deoxy-ribose 5-phosphate (dRib-5-P) and ribose 5-phosphate (Rib-5-P), respectively.
  Evidence for the pathway: by sequence model

Pathway: 2-deoxy-D-ribose 1-phosphate degradation (carbohydrate degradation) in Methylobacterium radiotolerans (strain ATCC 27329 / DSM 1819 / JCM 2831 / NBRC 15690 / NCIMB 10815 / 0-1).
